Candidate Homo sapiens genes, from OCR of the figure and alias matching: TLR4, LBP, IRAK4, NOD2, IK, IRF3, TIRAP
Candidate Mus musculus genes, from OCR of the figure and alias matching: Tlr4, Lbp, ap, Apk, ras, Irak4, Nod2, Rip, Ik, Irf3, Tirap

Caption: A schematic illustration of the recognition of microbial associated molecular patterns (MAMPs), such as LPS (lipopolysaccharide), by pattern recognition receptors (PRRs) on epithelial cells and activation of three (A, B, and C) pathways that induce production of pro-inflammatory cytokines or chemokines. A. Expressed on the cell membrane of most intestinal epithelial cells (IECs), toll-like receptors (TLRs) are triggered by LPS. Four toll-like interleukin receptor (TIR) adaptors become involved in propagating TLR signaling, including Myd88 (myeloid differentiation primary-response gene 88), TIRAP (toll-interleukin-1 receptor domain containing adapter protein), TRAM (translocating chain-associated membrane protein), and the TRAF (TNF receptor associated factor) protein family. This interaction induces phosphorylation and activation of TAK1, leading to activation of IKKs. Inactive IKK sequesters NFκB in the cytoplasm and leads to degradation of IκB, with subsequent release of NFκB that induces transcription of pro-inflammatory cytokines and chemokines. B. In various cells, Myd88-dependent signaling is associated with activations of TAK1, also known as MAP kinases. Extracellular signal-regulated kinase (MEK) is an intermediary of the MAPK pathway. Activated MEK subsequently phosphorylates ERK which translocates to the nucleus where it activates multiple transcription factors. Cytoplasmic nucleotide-binding oligomerization domain-like (NOD) receptors also recognize MAMP. The ligand NOD1 recognizes a peptidoglycan, a constituent only of gram-negative bacteria. NOD2 recognizes constituents of both gram-positive and gram-negative bacteria. NODs transduce signals in the pathway of NFκB and MAP kinases.
Paper: Molecular Modulation of Intestinal Epithelial Barrier: Contribution of Microbiota. Renu Sharma, et al. J Biomed Biotechnol. 2010;2010:305879. PMC2817557, F2
Pathway figure: Molecular Modulation of Intestinal Epithelial Barrier: Contribution of Microbiota
